Compound: D-Xylose
KEGG compound C00181
Also called: Wood sugar

Properties:
* Formula: C5H10O5
* Exact mass: 150.0528
* Mol weight: 150.13

Reactions:
* D-Xylose + NAD+ <=> D-Xylonolactone + NADH + H+ (R01429, EC 1.1.1.121, 1.1.1.175)
* D-Xylose + NADP+ <=> D-Xylonolactone + NADPH + H+ (R01430, EC 1.1.1.179)
* Xylitol + NADP+ <=> D-Xylose + NADPH + H+ (R01431, EC 1.1.1.21, 1.1.1.307)
* D-Xylose <=> D-Xylulose (R01432, EC 5.3.1.5)
* D-Xylose + 1,4-beta-D-Xylan <=> 1,4-beta-D-Xylan + H2O (R01433, EC 3.2.1.37)
* Pentosan + H2O <=> Pentosan + D-Xylose (R04937, EC 3.2.1.-)
* D-Xylose + Xylan(n) <=> Xylan(n+1) + H2O (R06203, EC 3.2.1.37)
* Xylitol + Oxygen <=> D-Xylose + Hydrogen peroxide (R07152, EC 1.1.3.41)
* Xylitol + NAD+ <=> D-Xylose + NADH + H+ (R09477, EC 1.1.1.307, 1.1.1.430)
* D-Xylose + NADP+ <=> D-Xylono-1,4-lactone + NADPH + H+ (R12643, EC 1.1.1.424)

Pathways:
* Pentose and glucuronate interconversions (map00040)
* Amino sugar and nucleotide sugar metabolism (map00520)
* Metabolic pathways (map01100)
* ABC transporters (map02010)

Classification:
* Compounds with biological roles > Carbohydrates > Monosaccharides > Aldoses
* Nucleotide sugars [br08020.html] > Monosaccharides vs nucleotides

Comment:
* Same as: D06346

Cross-references:
* CAS: 58-86-6
* PubChem: 3481
* ChEBI: 15936 53455
* KNApSAcK: C00007290 C00034344
* PDB-CCD: XYP[PDBj] XYS[PDBj]
* J-GLOBAL: J2.806A
